A compound

## Properties
* Formula: C11H16N6O4
* Exact mass: 296.1233
* Mol weight: 296.2825

This compound is 2-Methylaminoadenosine.
KEGG compound C03218

## Cross-references
* CAS: 13364-95-9
* PubChem: 6091
* ChEBI: 1196
* NIKKAJI: J2.741.344G
